Pathway: fatty acid biosynthesis
Organism: Actinobacillus pleuropneumoniae serotype 3 (strain JL03)

Class: Lipid metabolism

Member: 3-hydroxydecanoyl-[acyl-carrier-protein] dehydratase, gene fabA (APJL_1932), UniProt B0BTG8, EC 4.2.1.59, 5.3.3.14
  a (3R)-hydroxyacyl-[ACP] = a (2E)-enoyl-[ACP] + H2O [RHEA:13097]
  (3R)-hydroxydecanoyl-[ACP] = (2E)-decenoyl-[ACP] + H2O [RHEA:41860]
  (2E)-decenoyl-[ACP] = (3Z)-decenoyl-[ACP] [RHEA:23568]
  Location: Cytoplasm
  Function: Necessary for the introduction of cis unsaturation into fatty acids. Catalyzes the dehydration of (3R)-3-hydroxydecanoyl-ACP to E-(2)-decenoyl-ACP and then its isomerization to Z-(3)-decenoyl-ACP. Can catalyze the dehydratase reaction for beta-hydroxyacyl-ACPs with saturated chain lengths up to 16:0, being most active on intermediate chain length.
  Evidence for the pathway: by sequence model
